EC 3.6.1.43: dolichyldiphosphatase

Class: Hydrolases (EC 3.-.-.-) > Acting on acid anhydrides (EC 3.6.-.-) > In phosphorus-containing anhydrides (EC 3.6.1.-)
Reaction catalysed:
- a di-trans,poly-cis-dolichyl diphosphate + H2O = a di-trans,poly-cis-dolichyl phosphate + phosphate + H(+)
Rhea reactions: a di-trans,poly-cis-dolichyl diphosphate + H2O = a di-trans,poly-cis-dolichyl phosphate + phosphate + H(+) (RHEA:14385)
Pathways recorded on its proteins:
- Protein modification; protein glycosylation (9)

Swiss-Prot proteins (10 in 10 organisms):
- Callithrix jacchus (White-tufted-ear marmoset) (Simia Jacchus): DOLPP1 (B0KWE9)
- Dictyostelium discoideum (Social amoeba): dolpp1 (Q86IX2)
- Homo sapiens (Human): DOLPP1 (Q86YN1)
- Mus musculus (Mouse): Dolpp1 (Q9JMF7)
- Neurospora crassa (strain ATCC 24698 / 74-OR23-1A / CBS 708.71 / DSM 1257 / FGSC 987): 17E5.220 (Q9C2M6)
- Papio anubis (Olive baboon): DOLPP1 (B0CM95)
- Plecturocebus moloch (Dusky titi monkey) (Callicebus moloch): DOLPP1 (B1MTH4)
- Rhinolophus ferrumequinum (Greater horseshoe bat): DOLPP1 (B2KI79)
- Saccharomyces cerevisiae (strain ATCC 204508 / S288c) (Baker's yeast): CAX4 (P53223)
- Schizosaccharomyces pombe (strain 972 / ATCC 24843) (Fission yeast): pdf1 (O59747)
